Reaction: UDP + H(+) + kanamycin B = neamine + UDP-alpha-D-kanosamine
Mass and charge balanced.
Compounds:
- UDP (MNXM1102128; chebi:58223), C9H11N2O12P2, charge -3, SMILES O=C1C=CN([C@@H]2O[C@H](COP(=O)([O-])OP(=O)([O-])[O-])[C@@H](O)[C@H]2O)C(=O)N1
- H(+) (MNXM1; mnx:PROTON), H, charge 1, SMILES [H+]
- kanamycin B (MNXM4629; chebi:58549), C18H42N5O10, charge 5, SMILES [NH3+]C[C@H]1O[C@H](O[C@H]2[C@H](O)[C@@H](O[C@H]3O[C@H](CO)[C@@H](O)[C@H]([NH3+])[C@H]3O)[C@H]([NH3+])C[C@@H]2[NH3+])[C@H]([NH3+])[C@@H](O)[C@@H]1O
- neamine (MNXM12436; chebi:65076), C12H30N4O6, charge 4, SMILES [NH3+]C[C@H]1O[C@H](O[C@H]2[C@H](O)[C@@H](O)[C@H]([NH3+])C[C@@H]2[NH3+])[C@H]([NH3+])[C@@H](O)[C@@H]1O
- UDP-alpha-D-kanosamine (MNXM5979; chebi:71964), C15H24N3O16P2, charge -1, SMILES [NH3+][C@@H]1[C@@H](O)[C@@H](OP(=O)([O-])OP(=O)([O-])OC[C@H]2O[C@@H](N3C=CC(=O)NC3=O)[C@H](O)[C@@H]2O)O[C@H](CO)[C@H]1O

The same reaction in each source database:
- KEGG: UDP-kanosamine + Neamine <=> UDP + Kanamycin B
- MetaCyc: neamine + UDP-alpha-D-kanosamine => kanamycin B + UDP + H+
- Rhea: neamine + UDP-alpha-D-kanosamine = kanamycin B + UDP + H(+)
- ModelSEED: Neamine + UDP-kanosamine = UDP + Bekanamycin

Names: UDP-alpha-D-kanosamine:neamine 1-alpha-D-kanosaminyltransferase; neamine kanosaminyltransferase; RXN-13147.c; 2'-deamino-2'-hydroxyneamine 1-alpha-D-kanosaminyltransferase
EC numbers: 2.4.1.-; 2.4.1.301 (2'-deamino-2'-hydroxyneamine 1-alpha-D-kanosaminyltransferase)
Source identifiers: KEGG R10425, MetaCyc RXN-13147, Rhea 35783, ModelSEED rxn23420
MetaNetX MNXR113767
